Ditrans,polycis-polyprenyl diphosphate synthase [(2E,6E)-farnesyl diphosphate specific] (Undecaprenyl pyrophosphate synthetase family protein, LEW1, UniProt Q8H0V2)

Organism: Arabidopsis thaliana

Reactions catalysed
Farnesyl pyrophosphate + Isopentenyl pyrophosphate => Dehydrodolichol pyrophosphate + Pyrophosphate